Hydroxy saturated fatty acids
=============================

SwissLipids class SLM:000501327.
Parent class: Hydroxy fatty acids
ChEBI: CHEBI:131872
Lipid structures in the class: 56